Folate biosynthesis
Bacillus subtilis pathway, WikiPathways WP2360
Classified as: classic metabolic pathway; folate metabolic pathway

Pathway describing the folate synthesis and the interaction with the phenylalanine biosynthesis.

Interactions:
- (2-amino-4-hydroxy-7,8-dihydropteridin- 6-yl)methyl trihydrogen diphosphate is converted to 7,8-dihydropteroic acid (also taking part, side not shown in the drawing: 4-Aminobenzoate; catalysed by 2.5.1.15)
- 7,8-dihydropteroic acid leads to Dihydrofolic acid (catalysed by 6.3.2.12, 6.3.2.17)
- folate <-> Dihydrofolic acid (catalysed by dihydrofolate reductase)
- folate leads to 5,6,7,8-tetrahydrofolic acid (catalysed by dihydrofolate reductase)
- [Phenylalanine biosynthese] leads to Chorismate
- Chorismate leads to 4-Amino-4-deoxychorismate (catalysed by 2.6.1.85)
- 4-Amino-4-deoxychorismate leads to 4-Aminobenzoate (catalysed by 4.1.3.38)

Metabolites: (2-amino-4-hydroxy-7,8-dihydropteridin- 6-yl)methyl trihydrogen diphosphate (CHEBI:57602), Dihydrofolic acid (HMDB0001056), folate (HMDB0000121), 7,8-dihydropteroic acid (CHEBI:4581), Chorismate (HMDB0012199), 4-Amino-4-deoxychorismate (CHEBI:35181), 4-Aminobenzoate (KEGG Compound C00568), 5,6,7,8-tetrahydrofolic acid (PubChem-compound 135444742)

Linked pathways: Phenylalanine biosynthese
References:
- (1993) Biosynthesis of Riboflavin, Biotin, Folic Acid, and Cobalamin Bacillus subtilis and Other Gram‐Positive Bacteria: Biochemistry, Physiology, and Molecular Genetics. DOI 10.1128/9781555818388.ch23